Polycomb repressive complex 1, RING1-PCGF4-CBX4-PHC3 variant
Organism: Homo sapiens
Complex Portal accession: CPX-7508
Also called: RING1A-BMI1-CBX4-PHC3 complex; cPRC1.4 complex; Canonical PRC1 complex

E3 ubiquitin-protein ligase that acts as a transcriptional repressor by mediating the monoubiquitination of Lys-119 of histone H2A, compacting chromatin, stalling RNA polymerase II and transcriptionally silencing genes critical for development. CBX4 contributes to the maintenance of epithelial identity in the developing epidermis by repressing non-epidermal gene expression programs.

Properties: The RING1 and PCGF component associate through extensive contacts between partially hydrophilic surfaces of their RING fingers, forming a heterodimeric RING ubiquitin ligase. The Ub-like motif in RING1 binds the CBX protein. Ub-like motifs of PCGF2/4 proteins bind PHC family members. PRC1 aggregates may form in a cooperativity-driven, hierarchical manner, for example through heterodimerization of RING1-RING2. MBT domain (IPR004092) proteins are often found associated with these complexes.

Gene Ontology: negative regulation of DNA-templated transcription (GO:0045892); histone ubiquitin ligase activity (H2A-K119 specific) (GO:0140862); chromatin (GO:0000785); heterochromatin formation (GO:0031507); PRC1 complex (GO:0035102)

Components:
1. CBX4 (E3 SUMO-protein ligase CBX4, UniProt O00257)
2. BMI1 (Polycomb complex protein BMI-1, UniProt P35226)
3. RING1 (E3 ubiquitin-protein ligase RING1, UniProt Q06587)
4. PHC3 (Polyhomeotic-like protein 3, UniProt Q8NDX5)

EC: 2.3.2.27
Evidence: biological system reconstruction evidence based on inference from background scientific knowledge used in manual assertion (ECO:0005547)
References: PMID 22325352, PMID 26711500, PMID 28087428, PMID 34009336, PMID 34680880